Homologous recombination, cancer and the ‘RAD51 paradox’
Homologous recombination, cancer and the ‘RAD51 paradox’. Gabriel Matos-Rodrigues, et al. NAR Cancer. 2021 Jun;3(2):zcab016. PMC8209977, F1

Germline mutations of HR genes in familial breast/ovarian cancers. (A) The HR molecular steps and HR factors affected in cancer. DNA double-strand break repair by HR can be summarized as follows: (1) Double-strand break (DSB) recognition and signalling by the MRN (MRE11-RAD50-NBS1 complex) and ATM. (2) MRN and BRCA1 favour the initiation of the DNA ends generating 3′ single-stranded DNA (ssDNA) overhangs, which are covered and protected by RPA (not represented). (3) Then, BRCA1/BRCA2/PALB2 displace RPA and replace it with RAD51, forming the ssDNA/RAD51 filament. (4) Homology search and strand exchange. The ssDNA/RAD51 filament promotes the homology search and the invasion of a homologous sequence (red line), thus representing the commitment step of the HR pathway; the ssDNA/RAD51 filament is thus the active species of HR. The RAD51 paralogs, which are associated in two distinct complexes RAD51B-RAD51C-RAD51D-XRCC2 [BCDX2] and RAD51C-XRCC3 [CX3], favour the assembly and the stabilization of the ssDNA/RAD51 filament and of the HR intermediates; they also can participate in the steps downstream of the homology search. The last step of HR (not represented) is the resolution of the HR intermediate created by the action of the ssDNA/RAD51 filament, resulting in gene conversion associated or not with crossing over. (B) List of the genes mutated in familial breast or ovarian cancer. Red: core HR genes directly involved in the loading of RAD51 on ssDNA and the stabilization of the ssDNA/RAD51 filament. Deep red: accessory HR genes; purple: DDR genes that can impact HR; deep purple: other genes that can affect HR.

Text mining of the figure suggests these Homo sapiens genes: ATM, BRCA1, BRCA2, PALB2, RAD51, RAD51D, XRCC2, RAD51C, XRCC3, BARD1, BRIP1, CHEK2, TP53, PTEN, NF1, CDH1, STK11, IMPACT, AKT1
Text mining of the figure suggests these Mus musculus genes: Atm, Brca1, Brca2, Palb2, Rad51, Rad51d, Rad51c, Xrcc3, Bard1, Brip1, Rad50, Nbn, Chek2, Pten, Nf1, Cdh1, Stk11, Impact, Akt1
